Causal activity model. Organism: Danio rerio.

1. sulfinoalanine decarboxylase activity, enabled by csad [direct assay: PMID 32601391]

Gene products: csad

Model: enabled by csad Drer